A KEGG ortholog group

## Functional classification
KEGG Orthology (KO) > Not Included in Pathway or Brite > Unclassified: genetic information processing > Protein processing

Name of this ortholog: SM-20-related protein
KEGG ortholog K07394

## Genes in model organisms
Pseudomonas aeruginosa PAO1: PA0310

## Cross-references
COG: COG3751
